Organism: Escherichia coli K-12 MG1655
Location: Cell inner membrane; Single-pass membrane protein
General function: Involved in heme binding
Specific function: Mediates electron flow from quinones to the napAB complex

Reactions
Nitrite + Acceptor + Water <=> Nitrate + Reduced acceptor
2 Hydrogen ion + Menaquinol 8 + Nitrate => Water + Menaquinone 8 + Nitrite + 2 Hydrogen ion
Menaquinol 8 + Nitrate => Menaquinone 8 + Water + Nitrite

Metabolites
Hydrogen ion; Menaquinol 8; Nitrate; Nitrite; Ubiquinol-8; Ubiquinone-8; Water

Gene Ontology
Component: cell part; integral to membrane; intrinsic to membrane; membrane part
Function: binding; cation binding; heme binding; ion binding; iron ion binding; metal ion binding; transition metal ion binding

References
PMID 9278503, PMID 16738553, PMID 8039676

Protein: Cytochrome c-type protein napC (napC, b2202, UniProt P0ABL5)